Biotin biosynthesis in Shewanella baltica (strain OS223)

Class: Cofactor biosynthesis

Sub-pathway: biotin from 7,8-diaminononanoate
Step 2 of 2: Biotin synthase, gene bioB (Sbal223_2527), UniProt B8EAJ2, EC 2.8.1.6
  (4R,5S)-dethiobiotin + (sulfur carrier)-SH + 2 reduced [2Fe-2S]-[ferredoxin] + 2 S-adenosyl-L-methionine = (sulfur carrier)-H + biotin + 2 5'-deoxyadenosine + 2 L-methionine + 2 oxidized [2Fe-2S]-[ferredoxin] [RHEA:22060]
  Cofactors: [4Fe-4S] cluster, [2Fe-2S] cluster
  Evidence for the pathway: by sequence model
